A human disease entry

[Genes]
- TET3 (tet methylcytosine dioxygenase 3)

This disease is Beck-Fahrner syndrome.
KEGG disease H02633
Category: Congenital malformation

Beck-Fahrner syndrome (BEFAHRS) is a neurodevelopmental syndrome that shows global developmental delay and/or intellectual disability and other neurological manifestations, growth abnormalities, and characteristic craniofacial features. It has been reported that mutations in TET3 cause this disease. TET3 is a methylcytosine dioxygenase that initiates DNA demethylation during early zygote formation, embryogenesis, and neuronal differentiation.

[Classification]
- Human diseases in ICD-11 classification > 20 Developmental anomalies > LD90  Conditions with disorders of intellectual development as a relevant clinical feature

[Cross-references]
- ICD-11: LD90.Y
- ICD-10: Q89.8
- OMIM: 618798

[References]
- Beck DB et al. Delineation of a Human Mendelian Disorder of the DNA Demethylation Machinery: TET3 Deficiency. Am J Hum Genet 106:234-245 (2020) doi:10.1016/j.ajhg.2019.12.007
